5-Dehydroepisterol
KEGG compound C15780
Also called: 5,7,24(28)-Ergostatrienol; Ergosta-5,7,24(28)-trien-3beta-ol

## Properties
  Formula: C28H44O
  Exact mass: 396.3392
  Mol weight: 396.65

## Reactions
  Episterol + 2 Ferrocytochrome b5 + Oxygen + 2 H+ <=> 5-Dehydroepisterol + 2 Ferricytochrome b5 + 2 H2O (R07491, EC 1.14.19.20)
  5-Dehydroepisterol <=> 24-Methylenecholesterol (R07492, EC 1.3.1.21)
  5-Dehydroepisterol + NADPH + H+ + Oxygen <=> Ergosta-5,7,22,24(28)-tetraen-3beta-ol + NADP+ + 2 H2O (R07506, EC 1.14.19.41)

## Pathways
  Steroid biosynthesis (map00100)
  Metabolic pathways (map01100)
  Biosynthesis of secondary metabolites (map01110)

## Modules
  Ergocalciferol biosynthesis, FPP => ergosterol/ergocalciferol (M00102)
  Phytosterol biosynthesis, squalene 2,3-epoxide => campesterol/sitosterol (M00917)

## Classification
  Lipids > ST  Sterol lipids > ST01 Sterols > ST0103 Ergosterols and C24-methyl derivatives

## Cross-references
  PubChem: 47205105
  ChEBI: 52972
  LIPIDMAPS: LMST01030135
  KNApSAcK: C00007261
  NIKKAJI: J527.837F
